RAB5A (RAB5A, member RAS oncogene family)
Signalling relations curated in SPIKE. Organism: Homo sapiens.

- Member of: Rab GTPases (family)
- Interacts with: OCRL [PMID 16902405]; RABEP1 (Y2H) [PMID 17145710]; Endosome [PMID 10332741]; RABAC1 (IP) [PMID 11785952, 16189514]; RAB37 (IP) [PMID 16189514]; GDI2 (IP) [PMID 16189514]; RIN1 (IP) [PMID 16189514]; Amphisome [PMID 19910472]; STX4 (IP) [PMID 16189514]; IKBKE (Y2H) [PMID 17145710]; APPL1 [PMID 17581628]; RAB5C (Y2H) [PMID 17145710, 17353931]; ITGB1 (IP) [PMID 16754960]; AGTR1 (IP) [PMID 16189514]; EEA1 (Y2H) [PMID 9697774, 16902405, 17145710]